# ATP:pyruvate,phosphate phosphotransferase
KEGG reaction R00206

Equation
ATP + Pyruvate + Orthophosphate <=> AMP + Phosphoenolpyruvate + Diphosphate

Compounds
- ATP (C00002, C10H16N5O13P3)
- Orthophosphate (C00009, H3PO4)
- Diphosphate (C00013, H4P2O7)
- AMP (C00020, C10H14N5O7P)
- Pyruvate (C00022, C3H4O3)
- Phosphoenolpyruvate (C00074, C3H5O6P)

Substrate-product pairs
- ATP / AMP (RC00002)
- Pyruvate / Phosphoenolpyruvate (RC00015)

Pathways
- Glycolysis / Gluconeogenesis (map00010)
- Pyruvate metabolism (map00620)
- Carbon fixation by Calvin cycle (map00710)
- Other carbon fixation pathways (map00720)
- Metabolic pathways (map01100)
- Microbial metabolism in diverse environments (map01120)
- Carbon metabolism (map01200)

Modules
- CAM (Crassulacean acid metabolism), light (M00169)
- C4-dicarboxylic acid cycle, NAD - malic enzyme type (M00171)
- C4-dicarboxylic acid cycle, NADP - malic enzyme type (M00172)
- Reductive citrate cycle (Arnon-Buchanan cycle) (M00173)

Enzymes
- pyruvate, phosphate dikinase (EC 2.7.9.1)

Orthologs
- pyruvate, orthophosphate dikinase (ppdK, K01006): Arabidopsis PPDK

Comment
- multi-step reaction

Cross-references
- RHEA: 10759
